4-hydroxyequilenin-o-quinone
Rattus norvegicus, Comparative Toxicogenomics Database, MeSH C117714

Interactions in context:
- [AKR1C14 protein co-treated with NADP co-treated with quinone] results in increased reduction of and affects the activity of 4-hydroxyequilenin-o-quinone (PMID 21910479)
